Phf12 (MGI:MGI:1924057)
GO-CAM causal activity model. Organism: Mus musculus.

Annotated activities:
- Phf12 acts causally upstream of or within negative regulation of transcription by RNA polymerase II [sequence orthology: PMID 11390640]
- Phf12 has transcription corepressor activity [sequence orthology: PMID 11390640]
- Phf12 has transcription corepressor binding; input Sin3a [physical interaction: PMID 11390640]
Other statements:
- Phf12 (located in nucleus) [sequence orthology: PMID 11390640]
- Phf12 (part of Sin3-type complex) [sequence orthology: PMID 11390640]